Blue cone monochromacy
KEGG disease H00974
Category: Nervous system disease

Blue cone monochromacy (also known as X-linked recessive incomplete achromatopsia) is a congenital stationary cone dysfunction syndrome characterized by the absence of both red and green cone sensitivities. Vision is derived from the remaining blue cones and rod photoreceptors. Patients present with reduced visual acuity, pendular nystagmus, and photophobia. The prevalence of blue cone monochromacy is estimated to be 1 in 100 000 males.

[Genes]
  OPN1LW (opsin 1, long wave sensitive)
  OPN1MW (opsin 1, medium wave sensitive)

[Classification]
  Human diseases in ICD-11 classification > 09 Diseases of the visual system > Disorders of the eyeball posterior segment > Disorders of the retina > 9B70  Inherited retinal dystrophies

[Cross-references]
  ICD-11: 9B70
  MeSH: D003117
  OMIM: 303700

[References]
  Simunovic MP. Colour vision deficiency. Eye (Lond) 24:747-55 (2010) doi:10.1038/eye.2009.251
  Gardner JC et al. Blue cone monochromacy: causative mutations and associated phenotypes. Mol Vis 15:876-84 (2009)
  Nathans J et al. Molecular genetics of human blue cone monochromacy. Science 245:831-8 (1989) PMID:2788922
  Nathans J et al. Genetic heterogeneity among blue-cone monochromats. Am J Hum Genet 53:987-1000 (1993) PMID:8213841 [OPN1LW OPN1MW]
